MNXR199979: reaction in the MetaNetX namespace

Reaction: N-formyl-L-methionyl-L-arginyl-L-threonylglycyl-L-asparaginyl-L-alanine (MNXM1559859) + (3-aminopropyl)(L-aspartyl-1-amino)phosphoryl-5'-adenosine (MNXM31027) = microcin c (MNXM738897) + H2O (WATER)
Mass and charge balanced.
Compounds:
- N-formyl-L-methionyl-L-arginyl-L-threonylglycyl-L-asparaginyl-L-alanine (MNXM1559859; metacycM:CPD-25931), C25H44N10O10S, charge 0, SMILES CSCC[C@H](NC=O)C(=O)N[C@@H](CCCNC(N)=[NH2+])C(=O)N[C@H](C(=O)NCC(=O)N[C@@H](CC(N)=O)C(=O)N[C@@H](C)C(=O)[O-])[C@@H](C)O
- (3-aminopropyl)(L-aspartyl-1-amino)phosphoryl-5'-adenosine (MNXM31027; chebi:60869), C17H27N8O9P, charge 0, SMILES NCCCOP(=O)(NC(=O)[C@@H](N)CC(=O)O)OC[C@H]1O[C@@H](N2C=NC3=C(N)N=CN=C32)[C@H](O)[C@@H]1O
- microcin c (MNXM738897; chebi:82754), C42H69N18O18PS, charge 0, SMILES CSCC[C@H](NC=O)C(=O)N[C@@H](CCCNC(=N)N)C(=O)N[C@H](C(=O)NCC(=O)N[C@@H](CC(N)=O)C(=O)N[C@@H](C)C(=O)N[C@@H](CC(=O)O)C(=O)NP(=O)(OCCCN)OC[C@H]1O[C@@H](N2C=NC3=C2N=CN=C3N)[C@H](O)[C@@H]1O)[C@@H](C)O
- H2O (WATER; mnx:WATER), H2O, charge 0, SMILES [H]O[H]

The same reaction in each source database:
- MetaCyc RXN-23331: microcin C + H2O => N-formyl-L-methionyl-L-arginyl-L-threonylglycyl-L-asparaginyl-L-alanine + 5'-O-{(3-aminopropoxy)[L-alpha-aspartyl)amino]phosphoryl}adenosine
